Relations of Homo sapiens TMEM40 in Comparative Toxicogenomics Database, through Pathway Commons
Pathway Commons computed the links between genes from records about chemicals. Many just mean that two genes share a chemical or a treatment in the cited papers.

TMEM40 has its expression controlled by NOG [PMID 27188386].
TMEM40 is affected by 2,3,7,8-tetrachlorodibenzodioxine [PMID 27913140]; 3,4-dichloroaniline [PMID 24172598]; 5-fluorouracil [PMID 16584549]; Copper [PMID 20971185]; Lactic Acid [PMID 30851411]; N(alpha)-methyl-L-tryptophan [PMID 31054353]; S-(1,2-dichlorovinyl)-L-cysteine [PMID 35811015]; aflatoxin B1 [PMID 21641981, 22100608]; benzene [PMID 15929907]; benzo[a]pyrene [PMID 27901495, 32234424]; beta-naphthoflavone [PMID 32858204]; bisphenol A [PMID 31601247]; caffeine [PMID 35688186]; calcitriol [PMID 16002434]; cisplatin [PMID 27392435]; crocidolite asbestos [PMID 25351596]; diallyl trisulfide [PMID 34995734]; diuron [PMID 24172598]; dorsomorphin [PMID 27188386]; ethylparaben [PMID 37690743]; fulvestrant [PMID 31601247]; genistein [PMID 20884965, 26865667]; iron dichloride [PMID 35984750]; lipopolysaccharide [PMID 35811015]; mercury dibromide [PMID 26272509, 27188386].
TMEM40 is affected by phenylmercury acetate [PMID 26272509, 27188386]; silicon dioxide [PMID 22300531, 25351596]; sodium arsenite [PMID 28589171]; testosterone [PMID 33359661]; valproic acid [PMID 24383497].